A KEGG ortholog group

## Pathways
* PPAR signaling pathway (map03320)
* Th17 cell differentiation (map04659)
* map04900 (map04900)
* Thyroid hormone signaling pathway (map04919)
* Adipocytokine signaling pathway (map04920)
* Parathyroid hormone synthesis, secretion and action (map04928)
* Pathways in cancer (map05200)
* Transcriptional misregulation in cancer (map05202)
* Chemical carcinogenesis - receptor activation (map05207)
* Thyroid cancer (map05216)
* Small cell lung cancer (map05222)
* Non-small cell lung cancer (map05223)
* Gastric cancer (map05226)
* Lipid and atherosclerosis (map05417)

## Functional classification
* KEGG Orthology (KO) > Brite Hierarchies > Protein families: genetic information processing > Transcription factors
* KEGG Orthology (KO) > Brite Hierarchies > Protein families: signaling and cellular processes > Nuclear receptors
* Transcription factors > Eukaryotic type > Zinc finger > Cys4 hepatocyte nuclear factor 4-like
* Nuclear receptors > 2. Hepatocyte nuclear factor 4 like > 2B. Retinoid X receptor (RXR)

This ortholog is retinoid X receptor beta.
KEGG ortholog K08525
Symbol: RXRB, NR2B2

## Genes in model organisms
* Homo sapiens (human): RXRB
* Mus musculus (house mouse): Rxrb
* Rattus norvegicus (rat): Rxrb
* Danio rerio (zebrafish): rxrba

## Cross-references
* GO: 0004886

## References
* Leid M et al. Purification, cloning, and RXR identity of the HeLa cell factor with which RAR or TR heterodimerizes to bind target sequences efficiently. Cell 68:377-95 (1992) PMID:1310259
* Lefebvre P et al. Retinoid X receptors: common heterodimerization partners with distinct functions. Trends Endocrinol Metab 21:676-83 (2010) doi:10.1016/j.tem.2010.06.009
